# ANKRD1
Type: protein
Organism: Homo sapiens
Identifier: Q15327
Protein name: Ankyrin repeat domain-containing protein 1

Curated causal relations that act on it:
- NKX2-5 (Homeobox protein Nkx-2.5) increases the expression of ANKRD1 by transcriptional regulation (indirect).
  Evidence (PMID 9043061; Rattus norvegicus, cardiac muscle cell line): Finally, a carp promoter-lacZ transgene, which displays cardiac-specific expression in wild-type and Nkx2-5(+/-) background, was also significantly reduced in Nkx2-5(-/-) embryos, indicating that Nkx2-5 either directly or indirectly regulates carp promoter activity during in vivo cardiogenesis as well as in cultured cardiac myocytes
- TEAD (protein family: TEAD1, TEAD4, TEAD2, TEAD3) increases the expression of ANKRD1 by transcriptional regulation.
  Evidence (PMID 31296870; Homo sapiens, pancreatic cancer cell): In this model, treatment with LIF, but not IL-6, significantly elevated YAP/TAZ-TEAD transcriptional activity and sequentially increased expression of YAP1-targeted genes, CNTF and ANKRD at mRNA, in human PDAC cells
- ZNF804A (Zinc finger protein 804A) increases the expression of ANKRD1 by transcriptional regulation.
  Evidence (PMID 23434502; Homo sapiens, HEK-293 cell): ZNF804A has been implicated in susceptibility to schizophrenia by several genome-wide association studies (GWAS), follow-up association studies and meta-analyses. ZNF804A was identified as a schizophrenia-associated gene by GWAS and was predicted to play a role in DNA binding and transcription To identify the genes that are affected by ZNF804A, we manipulated the expression of the ZNF804A protein in HEK293 human embryonic kidney cell lines and performed a cDNA microarray analysis followed by qPCR. We found that ZNF804A-overexpression up-regulated four genes (ANKRD1, INHBE, PIK3AP1, and DDIT3) and down-regulated three genes (CLIC2, MGAM, and BIRC3).
- DDIT3 (DNA damage-inducible transcript 3 protein) represses the expression of ANKRD1 by transcriptional regulation (indirect).
  Evidence (PMID 19299913; Rattus norvegicus, cardiomyocyte cell line): Promoter deletion and reporter analysis revealed that hypoxia transcriptionally activates a GADD153 promoter through the AP-1 element in neonatal cardiomyocytes. Ectopic overexpression of GADD153 resulted in the downregulation of CARP expression.